Regulog: ThiR - Sulfolobales
Species: Sulfolobales
Database: RegPrecise 3
Biological process: Thiamine transport; Thiamine biosynthesis
Effector: Thiamine phosphate
Regulator family: [Other]
Regulator type: Transcription factor
Regulation mode: repressor
Genomes: Sulfolobus solfataricus P2 (3 genes); Sulfolobus tokodaii str. 7 (2 genes); Sulfolobus acidocaldarius DSM 639 (3 genes); Metallosphaera sedula DSM 5348 (2 genes); Sulfolobus islandicus Y.N.15.51 (3 genes)
Most common sites: TATAAAAGTTAATTTATAAG, AAAATAAGTGACTTTATAAG, GTTATAAAATAATTTATAAT, CATATAAGTAGGTTTATAAG, TATATTAGCTAGTTTATAAT, CATATAAGTGAGTTTATAAC

Regulated gene orthologs, most conserved first:
- thi4 (Thiazole biosynthetic enzyme Thi4): 5 of 5 genomes (SSO0436, ST0361, Saci_0854, Msed_2221, YN1551_1140)
- thiT (Predicted thiamin transporter ThiT): 4 of 5 genomes (SSO1593, ST1132, Saci_2110, YN1551_2514)
- tenA (Thiaminase): 2 of 5 genomes (SSO2089, YN1551_2613)
- thiC (Thiamin biosynthesis protein ThiC): 2 of 5 genomes (Saci_0137, Msed_0906)
